Kinetic measurements of one enzymatic reaction
Saccharomyces cerevisiae: yapsin 1 (EC 3.4.23.41), YPS1 (P32329). Source: Specificity and kinetic studies on the cleavage of various prohormone mono- and paired-basic residue sites by yeast aspartic protease 3 (PMID 8626758).
  - forward direction; rate law Michaelis-Menten; recombinant; pH 4, 37 °C; concentration(Cholecystokinin (13-33)) 4.3e-05 to 0.000344 M, Vmax 4.867e-13 ± 2.333e-14 mol/s, kcat/Km(Cholecystokinin (13-33)) 4.2e+04 M^-1 s^-1, concentration(unknown compound) 1e-09 M, Km(Cholecystokinin (13-33)) 0.0001153 ± 8.1e-06 M, kcat 4.9 s^-1

Reaction: H2O + Cholecystokinin (13-33) <-> Cholecystokinin (22) + Cholecystokinin (8) (SABIO-RK)